Organism: Bacillus cereus (strain ATCC 14579 / DSM 31 / CCUG 7414 / JCM 2152 / NBRC 15305 / NCIMB 9373 / NCTC 2599 / NRRL B-3711)

Sub-pathway: sulfite from sulfate
Member: Adenosine 5'-phosphosulfate reductase, gene cysH (BC_1421), UniProt Q81FZ1, EC 1.8.4.10
  [thioredoxin]-disulfide + sulfite + AMP + 2 H(+) = adenosine 5'-phosphosulfate + [thioredoxin]-dithiol [RHEA:21976]
  Cofactors: [4Fe-4S] cluster
  Location: Cytoplasm
  Function: Catalyzes the formation of sulfite from adenosine 5'-phosphosulfate (APS) using thioredoxin as an electron donor.
  Evidence for the pathway: by sequence model
Step 1 of 3: Sulfate adenylyltransferase, gene sat (BC_1422), UniProt Q81FZ0, EC 2.7.7.4
  sulfate + ATP + H(+) = adenosine 5'-phosphosulfate + diphosphate [RHEA:18133]
  Evidence for the pathway: by sequence model

Pathway: hydrogen sulfide biosynthesis (sulfur metabolism) in Bacillus cereus (strain ATCC 14579 / DSM 31 / CCUG 7414 / JCM 2152 / NBRC 15305 / NCIMB 9373 / NCTC 2599 / NRRL B-3711).
